A human signalling or metabolic network element (an asterisk marks a variant)

[Definition]
GNRH1* // GNRHR

[Steps]
(1) GNRH1* has lost its interaction with GNRHR.

[Variants]
2796v1 (GNRH1*)  GNRH1 mutation

[Genes]
GNRH1; gonadotropin releasing hormone 1 (GeneID 2796)
GNRHR; gonadotropin releasing hormone receptor (GeneID 2798)

This network is Mutation-inactivated GnRH to GnRH-GnRHR-PLCB-PKC signaling pathway.
KEGG network element N00874, Homo sapiens
Type: Variant

[Network maps]
KISS1-GnRH-LH/FSH-E2 signaling (nt06323)
Hypogonadotropic hypogonadism (nt06361)

[Diseases]
Hypogonadotropic hypogonadism (H00255)

[References]
Bouligand J et al. Isolated familial hypogonadotropic hypogonadism and a GNRH1 mutation. N Engl J Med 360:2742-8 (2009) doi:10.1056/NEJMoa0900136
